proteasomal ATPase-associated factor 1
KEGG ortholog K11887
Symbol: PAAF1, RPN14

Functional classification:
KEGG Orthology (KO) > Brite Hierarchies > Protein families: genetic information processing > Proteasome
Proteasome > Eukaryotic proteasome > Proteasome interacting proteins (PIPs) > Other PIPs

Genes in model organisms:
Homo sapiens (human): PAAF1
Saccharomyces cerevisiae (budding yeast): RPN14

References:
Park Y et al. Proteasomal ATPase-associated factor 1 negatively regulates proteasome activity by interacting with proteasomal ATPases. Mol Cell Biol 25:3842-53 (2005) doi:10.1128/MCB.25.9.3842-3853.2005
